YNCF0004C (SGD:S000006669)
GO-CAM causal activity model. Organism: Saccharomyces cerevisiae S288C.

Annotated activities:
- YNCF0004C acts in translational elongation [PMID 9023104]
- YNCF0004C has triplet codon-amino acid adaptor activity [PMID 9023104]
Other statements:
- YNCF0004C (located in cytosol) [PMID 9023104]